Pathway: malonyl-CoA biosynthesis
Organism: Coffea arabica (Arabian coffee)

Class: Lipid metabolism

Sub-pathway: malonyl-CoA from acetyl-CoA
Step 1 of 1: Acetyl-coenzyme A carboxylase carboxyl transferase subunit beta, chloroplastic, gene accD, UniProt A0A344, EC 2.1.3.15
  N(6)-carboxybiotinyl-L-lysyl-[protein] + acetyl-CoA = N(6)-biotinyl-L-lysyl-[protein] + malonyl-CoA [RHEA:54728]
  Cofactors: Zn(2+)
  Location: Plastid, chloroplast stroma
  Function: Component of the acetyl coenzyme A carboxylase (ACC) complex. Biotin carboxylase (BC) catalyzes the carboxylation of biotin on its carrier protein (BCCP) and then the CO(2) group is transferred by the transcarboxylase to acetyl-CoA to form malonyl-CoA.
  Evidence for the pathway: by sequence model
